Organism: Streptococcus thermophilus (strain ATCC BAA-491 / LMD-9)

Member: Galactokinase, gene galK (STER_1371), UniProt Q03JS8, EC 2.7.1.6
  alpha-D-galactose + ATP = alpha-D-galactose 1-phosphate + ADP + H(+) [RHEA:13553]
  Location: Cytoplasm
  Evidence for the pathway: by sequence model

Pathway: galactose metabolism (carbohydrate metabolism) in Streptococcus thermophilus (strain ATCC BAA-491 / LMD-9).
